benzothiazole
Sus scrofa, Comparative Toxicogenomics Database, MeSH C005465

Benzothiazole results in decreased activity of protein:
- TPO (PMID 25953703)
